An enzyme

This enzyme is Transferred to 3.4.13.19.
EC 3.4.13.11
Class: Hydrolases > Acting on peptide bonds (peptidases) > Dipeptidases

Comment:
Transferred entry: dipeptidase. Now EC 3.4.13.19, membrane dipeptidase

History:
EC 3.4.13.11 created 1972, deleted 1992
